MNXR164801: reaction in the MetaNetX namespace

Reaction: H(+) + CoA + trienomycin A = cyclohexane-1-carbonyl-CoA + D-alanyl-3-O-methylprotoansatrienin
Mass and charge balanced.
Compounds:
- H(+) (MNXM1; mnx:PROTON), H, charge 1, SMILES [H+]
- CoA (MNXM727276; chebi:57287), C21H32N7O16P3S, charge -4, SMILES CC(C)(COP(=O)([O-])OP(=O)([O-])OC[C@H]1O[C@@H](N2C=NC3=C2N=CN=C3N)[C@H](O)[C@@H]1OP(=O)([O-])[O-])[C@@H](O)C(=O)NCCC(=O)NCCS
- trienomycin A (MNXM819324; metacycM:CPD-21973), C36H50N2O7, charge 0, SMILES CO[C@H]1/C=C/C=C/C=C/C[C@H](OC(=O)[C@@H](C)NC(=O)C2CCCCC2)[C@H](C)[C@@H](O)/C(C)=C\CCC2=CC(O)=CC(=C2)NC(=O)C1
- cyclohexane-1-carbonyl-CoA (MNXM5111; chebi:76271), C28H42N7O17P3S, charge -4, SMILES CC(C)(COP(=O)([O-])OP(=O)([O-])OC[C@H]1O[C@@H](N2C=NC3=C2N=CN=C3N)[C@H](O)[C@@H]1OP(=O)([O-])[O-])[C@@H](O)C(=O)NCCC(=O)NCCSC(=O)C1CCCCC1
- D-alanyl-3-O-methylprotoansatrienin (MNXM819362; metacycM:CPD-22102), C29H41N2O6, charge 1, SMILES CO[C@H]1/C=C/C=C/C=C/C[C@H](OC(=O)[C@@H](C)[NH3+])[C@H](C)[C@@H](O)/C(C)=C\CCC2=CC(O)=CC(=C2)NC(=O)C1
EC numbers: 2.3.1.dp

The same reaction in each source database:
- MetaCyc RXN-20424: cyclohexane-1-carbonyl-CoA + D-alanyl-3-O-methylprotoansatrienin => trienomycin A + coenzyme A + H+
